Organism: Homo sapiens
Source: Surfaceome, subclasses

Members (4):
- MPZ, MPZL1, MPZL2, MPZL3

Category: IG_MPZ;StructuralAndAdhesion